Simplified scheme of the main components of the EGFR/HER2 signaling pathway, and the inhibition of EGFR and its implication on cell growth, survival, migration, and metastasis
Chemical profiling of volatile compounds of the essential oil of grey-leaved rockrose (Cistus albidus L.) and its antioxidant, anti-inflammatory, antibacterial, antifungal, and anticancer activity in vitro and in silico
. Amine Elbouzidi, et al. Front Chem. 2024;12(NA). PMC10905769, F12

Simplified scheme of the main components of the EGFR/HER2 signaling pathway, and the inhibition of EGFR and its implication on cell growth, survival, migration, and metastasis. RAS: rat sarcoma; RAF: rapidly accelerated fibrosarcoma; MEK1/2: mitogen-activated protein kinase kinase 1 and 2; ERK1/2: extracellular signal-regulated kinase 1 and 2; PI3K: phosphoinositide 3-kinase; AKT: protein kinase B; mTORC1/2: mammalian target of rapamycin complex1/2. Yellow star indicates the targeted protein in the in silico study

Automatic matches of the figure's words to Homo sapiens gene names (unchecked): EGFR, ERBB2, KRAS, HRAS, NRAS, MAPKAP1, MTOR, RICTOR, MLST8, MAP2K2, MAP2K1, ZHX2, ARAF, BRAF, RAF1, AKT1, AKT2, AKT3, MAPK3, MAPK1, RPTOR
